Curated chemical-gene interactions, Comparative Toxicogenomics Database
Organism: Mus musculus

The compound results in decreased prenylation of protein:
- Hras (PMID 9556058)

Effects on cell and tissue processes:
- the compound results in decreased protein prenylation, in Macrophages (PMID 9556058)

Compound: Ibandronic Acid (MeSH D000077557)
